ModelSEED biochemistry: EC 5.1.99

16 reactions.

NAD(P)H-hydrate epimerase (rxn23155): (6R)-6-beta-hydroxy-1,4,5,6-tetrahydronicotinamide-adenine dinucleotide <=> (6S)-6-beta-Hydroxy-1,4,5,6-tetrahydronicotinamide-adenine dinucleotide. EC 5.1.99.-, 5.1.99.6; dG'0 0.0 +/- 0.0 kcal/mol (eQuilibrator); KEGG R10280; MetaCyc RXN-12752; Rhea 32215, 32216, 32217, 32218; also called (6R)-6beta-hydroxy-1,4,5,6-tetrahydronicotinamide-adenine-dinucleotide 6-epimerase
RXN-13142.c (rxn23415): (R)-NADPHX <=> (6S)-6-beta-Hydroxy-1,4,5,6-tetrahydronicotinamide-adenine dinucleotide 2'-phosphate. EC 5.1.99.-, 5.1.99.6; dG'0 0.0 +/- 0.0 kcal/mol (eQuilibrator); KEGG R10281; MetaCyc RXN-13142; Rhea 32227, 32228, 32229, 32230; also called (6R)-6beta-hydroxy-1,4,5,6-tetrahydronicotinamide-adenine-dinucleotide-phosphate 6-epimerase
gentamicin C2 epimerase (rxn23495): Gentamicin C2 <=> gentamicin C2a. EC 5.1.99.-; dG'0 0.0 +/- 0.0 kcal/mol (eQuilibrator); MetaCyc RXN-13241
unnamed reaction (rxn44346): D-firefly luciferyl-CoA <=> L-firefly luciferyl-CoA. EC 5.1.99.M3; dG'0 0.0 +/- 0.0 kcal/mol (eQuilibrator); MetaCyc RXN-18850
Methylmalonyl-CoA epimerase (rxn01996): L-methylmalonyl-CoA <=> D-methylmalonyl-CoA. EC 5.1.99.1; dG'0 -0.0 +/- 0.0 kcal/mol (openTECR); KEGG R02765; MetaCyc METHYLMALONYL-COA-EPIM-RXN; BiGG MME; Rhea 20553, 20554, 20555, 20556; also called (R)-2-Methyl-3-oxopropanoyl-CoA 2-epimerase; 2-methyl-3-oxopropanoyl-CoA 2-epimerase [incorrect]; DL-methylmalonyl-CoA racemase; methylmalonyl coenzyme A racemase
(2S)-ethylmalonyl-CoA epimerase (rxn16825): Ethylmalonyl-CoA <=> (2R)-Ethylmalonyl-CoA. EC 5.1.99.1; dG'0 0.0 +/- 0.0 kcal/mol (eQuilibrator); KEGG R09979; MetaCyc RXN-16391; Rhea 59728, 59729, 59730, 59731
16alpha-Hydroxysteroid 16-epimerase (rxn02309): 16alpha-Hydroxysteroid <=> 16beta-Hydroxysteroid. EC 5.1.99.2; dG'0 0.0 +/- 0.0 kcal/mol (eQuilibrator); KEGG R03228; MetaCyc 16-HYDROXYSTEROID-EPIMERASE-RXN; also called 16-hydroxysteroid 16-epimerase; 16-hydroxysteroid epimerase
(S)(+)-Allantoin racemase (rxn02761): Allantoin <=> (R)-Allantoin. EC 5.1.99.3; dG'0 -4.5 +/- 0.7 kcal/mol (eQuilibrator); KEGG R03925; MetaCyc ALLANTOIN-RACEMASE-RXN; also called allantoin racemase
allantoin racemase (rxn39434): (S)(+)-Allantoin <=> (R)-Allantoin. EC 5.1.99.3; dG'0 0.0 +/- 0.0 kcal/mol (eQuilibrator); KEGG R03925; MetaCyc ALLANTOIN-RACEMASE-RXN; Rhea 10804, 10805, 10806, 10807
(2S)-2-Methylacyl-CoA 2-epimerase (rxn06774): (2S)-2-Methylacyl-CoA <=> (2R)-2-Methylacyl-CoA. EC 5.1.99.4; KEGG R04729
3alpha,7alpha-dihydroxy-5beta-cholestanoyl-CoA 25-epimerase (rxn14274): (25R)-3alpha,7alpha-Dihydroxy-5beta-cholestanoyl-CoA <=> (25S)-3alpha,7alpha-Dihydroxy-5beta-cholestanoyl-CoA. EC 5.1.99.4; dG'0 0.0 +/- 0.0 kcal/mol (eQuilibrator); KEGG R08739; MetaCyc RXN-9845
3alpha,7alpha,12alpha-trihydroxy-5beta-cholestan-26-oyl-CoA 25-epimerase (rxn14311): (25R)-3alpha,7alpha,12alpha-Trihydroxy-5beta-cholestan-26-oyl-CoA <=> (25S)-3alpha,7alpha,12alpha-Trihydroxy-5beta-cholestan-26-oyl-CoA. EC 5.1.99.4; dG'0 0.0 +/- 0.0 kcal/mol (eQuilibrator); KEGG R08734; MetaCyc RXN-9797; also called 3alpha,7alpha,12alpha-trihydroxy-5beta-cholestan-26-oyl-CoA25-epimerase
2-methylacyl-CoA 2-epimerase (rxn18981): S-2-METHYLACYL-COA <=> R-2-METHYLACYL-COA. EC 5.1.99.4; MetaCyc 5.1.99.4-RXN; also called alpha-methylacyl-CoA racemase
D-5-monosubstituted-hydantoin racemase (rxn16550): D-5-Monosubstituted hydantoin <=> L-5-Monosubstituted hydantoin. EC 5.1.99.5; KEGG R09704; Rhea 46624, 46625, 46626, 46627
hydantoin racemase (rxn25836): D-5-Monosubstituted-Hydantoins <=> L-5-Monosubstituted-Hydantoins. EC 5.1.99.5; MetaCyc RXN-9781; also called 5'-monosubstituted-hydantoin racemase; D-5-monosubstituted-hydantoin racemase; HyuA; HyuE
RXN-10856.c (rxn21162): Dihydroneopterin <=> 7,8-dihydromonapterin. EC 5.1.99.8; dG'0 0.0 +/- 0.0 kcal/mol (eQuilibrator); MetaCyc RXN-10856; Rhea 45328, 45329, 45330, 45331